TRNA modification in Brucella abortus biovar 1 (strain 9-941)

Class: tRNA modification

Member: tRNA-cytidine(32) 2-sulfurtransferase, gene ttcA (BruAb1_0844), UniProt Q57DS4, EC 2.8.1.-
  cytidine(32) in tRNA + S-sulfanyl-L-cysteinyl-[cysteine desulfurase] + AH2 + ATP => 2-thiocytidine(32) in tRNA + L-cysteinyl-[cysteine desulfurase] + A + AMP + diphosphate + H(+) [RHEA:57048]
  Cofactors: Mg(2+), [4Fe-4S] cluster
  Location: Cytoplasm
  Function: Catalyzes the ATP-dependent 2-thiolation of cytidine in position 32 of tRNA, to form 2-thiocytidine (s(2)C32). The sulfur atoms are provided by the cysteine/cysteine desulfurase (IscS) system.
  Evidence for the pathway: by sequence model
